TMEM218 (Homo sapiens): relations recorded in Comparative Toxicogenomics Database
Pathway Commons computed the links between genes from records about chemicals. Many just mean that two genes share a chemical or a treatment in the cited papers.

TMEM218 has its state changed by AQP7 [PMID 11972053, 32406909]; AQP9 [PMID 11972053, 19341753, 32406909]; AS3MT [PMID 28537708, 32406909]; CTSL [PMID 23968587, 32406909]; GSTO1 [PMID 16930657, 32406909]; PNP [PMID 12928150, 19248796, 32406909]; SLCO1B1 [PMID 16479312, 32406909].
TMEM218 is affected by Arsenic [PMID 25304211]; Lactic Acid [PMID 30851411]; arsenite(3-) [PMID 32406909]; bisphenol A [PMID 31601247]; chromium(6+) [PMID 30690063]; copper(II) sulfate [PMID 19549813]; cyclosporin A [PMID 27989131]; entinostat [PMID 26272509]; formaldehyde [PMID 27664576]; gallic acid [PMID 34408198]; mercury dibromide [PMID 26272509]; methylmercury chloride [PMID 28001369]; p-chloromercuribenzoic acid [PMID 26272509]; panobinostat [PMID 26272509]; phenylmercury acetate [PMID 26272509]; potassium chromate [PMID 22714537]; tris(2-butoxyethyl) phosphate [PMID 29024780]; urethane [PMID 28818685]; valproic acid [PMID 24383497, 26272509, 29154799].
TMEM218 is in a complex with G3BP1.